S100A6
Type: protein
Organism: Homo sapiens
Identifier: P06703
Protein name: Protein S100-A6

Curated causal relations that act on it:
1. NfKb-p65/p50 (complex: NFKB1, RELA) increases the expression of S100A6 by transcriptional regulation (indirect).
  Evidence (PMID 12859951; Homo sapiens): NF-kappaB transcription factor contributes to the activation of S100A6 gene expression in response to TNFalpha in HepG2 cells.
2. USF1 (Upstream stimulatory factor 1) increases the expression of S100A6 by transcriptional regulation (indirect).
  Evidence (PMID 11118618; Homo sapiens): The results indicate that USF1 binds to an E-box sequence of the calcyclin gene promoter and enhances its transcription activity.
3. NFKBIA (NF-kappa-B inhibitor alpha) represses the expression of S100A6 by transcriptional regulation (indirect).
  Evidence (PMID 12859951; Homo sapiens, Hep-G2 cell): Transient expression of NF-kappaB (p65) increased S100A6 promoter activity and expression of inhibitor of NF-kappaB (IkappaBalpha) decreased TNFalpha-induced S100A6 promoter activity.